Deciphering the Path of S-nitrosation of Human Thioredoxin: Evidence of an Internal NO Transfer and Implication for the Cellular Responses to NO
Deciphering the Path of S-nitrosation of Human Thioredoxin: Evidence of an Internal NO Transfer and Implication for the Cellular Responses to NO. Vitor S. Almeida, et al. Antioxidants (Basel). 2022 Jul;11(7):1236. PMC9311519, F8

Hypothetical S-nitrosation path for hTrx based on the present findings and literature data: S-nitrosation of hTrx in a cell context. In the cell, eNOS produces NO that promptly reacts with GSH forming GSNO, responsible for transnitrosate C32 of reduced hTrx. Cys35 acts as a nucleophile and attacks C32-SNO to form a disulfide bond, leading to the oxidized form of hTrx. Reduced hTrx can be restored by NADPH-dependent hTrxR. After the oxidation of the hTrx redox site, the second step is the S-nitrosation of C73, the most solvent-exposed and reactive Cys residue. The S-nitrosation of C73 promotes the S-nitrosation of C62, the storage site, by a reversible NO internal transfer. Note that this mechanism regulates C73-SNO availability resulting in a control of Casp-3 S-nitrosation promoted by C73-SNO. Under nitrosative stress, GSNO also transnitrosate C69, a NO signaling pathway involved in hTrx translocation to the nucleus. C62 S-nitrosation exerts a cooperative effect in C69-SNO, leading to S-denitrosation of C69 residue and regulating the hTrx translocation to the nucleus. C73-SNO is also prone to thiolation reactions, such as hTrx dimerization and glutathionylation. The species are colored according to their reactivity, with blue as neutral or non-S-nitrosated, yellow, orange, and red with increasing S-nitrosation reactivity. Green arrows represent a physiological condition, whereas red arrows, nitrosative stress. hTrx, hTrxR, Casp-3 and eNOS are represented by PDB 4TRX [], 2J3N [], 1GFW [], and 3NOS [], respectively. Cys residue’s position is merely illustrative. Created with BioRender.com (accessed on 17 April 2022).

Text mining of the figure suggests these Homo sapiens genes: NOS3, ENO4, SRSF2, KMT2A, DECR1, SPRN, CASP3
